# [D-Phe6]bombesin(6-13)propylamide
Type: peptide

Targets:
- BB2 receptor [GRPR] (antagonist; pIC50 8.6-9.4; human; PMID 19463875)
- BB2 receptor [Grpr] (antagonist; pKi 8.2; rat; PMID 10353842)